Dynlt3 (MGI:MGI:1914367)
Organism: Mus musculus
Type: Gene Ontology causal activity model

Annotated activities:
- Dynlt3 has protein binding; input Hcrtr1 [physical interaction: PMID 22028875]
- Dynlt3 has protein binding; input Shisa9 [physical interaction: PMID 24498314]